Proteasomal Pup-dependent pathway in Bifidobacterium animalis subsp. lactis (strain Bl-04 / DGCC2908 / RB 4825 / SD5219)

Class: Protein degradation

Member: Pup--protein ligase, gene pafA (Balac_0641), UniProt C6A7B6, EC 6.3.1.19
  ATP + [prokaryotic ubiquitin-like protein]-L-glutamate + [protein]-L-lysine = ADP + phosphate + N(6)-([prokaryotic ubiquitin-like protein]-gamma-L-glutamyl)-[protein]-L-lysine.
  Evidence for the pathway: by sequence model
